A KEGG ortholog group

## Functional classification
- KEGG Orthology (KO) > Not Included in Pathway or Brite > Unclassified: signaling and cellular processes > Signaling proteins

Name of this ortholog: XK-related protein 3
KEGG ortholog K26810
Symbol: XKR3

## Genes in model organisms
- Homo sapiens (human): XKR3

## Cross-references
- TC: 2.A.112.1.7

## References
- Calenda G et al. Identification of two new members, XPLAC and XTES, of the XK family. Gene 370:6-16 (2006) PMID:16431037
